Organism: Arabidopsis thaliana
Source: AraCyc PMN 17

Reaction steps:
1. chorismate <=> isochorismate (EC 5.4.4.2)
   enzyme: isochorismate synthase, encoded by ICS1 (AT1G74710), ICS2 (AT1G18870)
2. isochorismate => salicylate + pyruvate (EC 4.2.99.21)
   no enzyme is linked to this step in the database

Genes (2): EDS16, ICS2

The pathway described above is: salicylate biosynthesis I

Identifier: PWY-6406
Pathway class: Salicylate Biosynthesis
Linked pathways: chorismate -> chorismate biosynthesis I; salicylate -> volatile benzenoid biosynthesis I (ester formation)
References: PMID 16030197, 11734859

Summary:
Salicylate is an aromatic compound that is is common throughout the plant kingdom and is also found in some bacteria. Several bacterial genera utilize salicylate as a building block for low-molecular-weight organic Fe3+ chelators (siderophores), such as yersiniabactin in Yersinia pestis and Yersinia enterocolitica, pyochelin in Pseudomonas aeruginosa, and mycobactin in Mycobacterium tuberculosis. In bacteria salicylate is derived from chorismate in two steps, via isochorismate, as described in this pathway. Salicylate is also important in plants, where it induces flowering and is involved in resistance against pathogen infection through the systematic acquired resistance mechanism [PMID 15283665, 12873532]. While plants can make salicylate in more than one pathway (see salicylate biosynthesis II), genetic studies in Arabidopsis have shown that the bulk of salicylate is produced from chorismate [PMID 11734859].
